Caption: Two-stage reduction of biopterin (BIO) to 7,8-dihydrobiopterin (DHB) and 5,6,7,8-tetrahydrobiopterin (THB) catalyzed by PTR1 and of folate (FOL) to 7,8-dihydrofolate (DHF) and 5,6,7,8-tetrahydrofolate (THF) catalyzed by both dihydrofolate reductase-thymidylate synthase (DHFR-TS) and PTR1. Enzymes are shown next to the reactions that they catalyze. The thicker arrows indicate that the enzyme can contribute to the metabolic step only under specific metabolic conditions. Indeed, DHFR-TS is mainly responsible for the folate-reduction pathway, whereas PTR1 accounts for the biopterin one, being involved in the folate-reduction subsequently to DHFR inhibition.
Paper: Evidence of Pyrimethamine and Cycloguanil Analogues as Dual Inhibitors of Trypanosoma brucei Pteridine Reductase and Dihydrofolate Reductase. Giusy Tassone, et al. Pharmaceuticals (Basel). 2021 Jul;14(7):636. PMC8308740, F1
Pathway figure: Evidence of Pyrimethamine and Cycloguanil Analogues as Dual Inhibitors of Trypanosoma brucei Pteridine Reductase and Dihydrofolate Reductase
